RPL31P11 (Homo sapiens): relations recorded in Comparative Toxicogenomics Database

RPL31P11 is affected by benzo[a]pyrene [PMID 27901495].